MNXR104968: Thiosulfate porter, chloroplast

Reaction: thiosulfate (MNXM1094289) [side 1] + H(+) (MNXM1) [side 2] + ADP (MNXM40333) [side 2] + phosphate (MNXM9) [side 2] = thiosulfate (MNXM1094289) [side 2] + ATP (MNXM3) [side 2] + H2O (WATER) [side 2]
Mass and charge balanced. Transport between compartments.
EC numbers: 3.6.3.25 (Transferred entry: 7.3.2.3)

The same reaction in each source database:
- BiGG TSULth (Thiosulfate porter, chloroplast): ADP C10H12N5O10P2 [cytosol] + H+ [cytosol] + Phosphate [cytosol] + Thiosulfate [chloroplast] = ATP C10H12N5O13P3 [cytosol] + H2O H2O [cytosol] + Thiosulfate [cytosol]
- BiGG TSULtm (Thiosulfate porter, mitochondria): ADP C10H12N5O10P2 [cytosol] + H+ [cytosol] + Phosphate [cytosol] + Thiosulfate [mitochondrion] = ATP C10H12N5O13P3 [cytosol] + H2O H2O [cytosol] + Thiosulfate [cytosol]
- ModelSEED rxn34412 (Thiosulfate porter, chloroplast; R_TSULth; Thiosulfate porter): H2O [inside] + ATP [inside] + H2S2O3 [inside] = ADP [inside] + Phosphate [inside] + H+ [inside] + H2S2O3 [outside]
- ModelSEED rxn34536 (Thiosulfate porter, mitochondria; R_TSULtm; Thiosulfate porter): H2O [inside] + ATP [inside] + H2S2O3 [inside] = ADP [inside] + Phosphate [inside] + H+ [inside] + H2S2O3 [outside]
